2-Aminobut-2-enoate <=> 2-Iminobutanoate
KEGG reaction R11101

[Equation]
2-Aminobut-2-enoate <=> 2-Iminobutanoate

[Compounds]
2-Aminobut-2-enoate (C17234, C4H7NO2)
2-Iminobutanoate (C20905, C4H7NO2)

[Substrate-product pairs]
2-Aminobut-2-enoate / 2-Iminobutanoate (RC03356)

[Enzymes]
threonine ammonia-lyase (EC 4.3.1.19)

[Comment]
spontaneous
subsequently R11098

[Cross-references]
RHEA: 39970
